tubastatin A
Bos taurus, Comparative Toxicogenomics Database, MeSH C553587

Interactions in context:
- tubastatin A inhibits the reaction [lipopolysaccharide, E coli O55-B5 results in increased expression of CRP protein] (PMID 32770857)
- tubastatin A inhibits the reaction [lipopolysaccharide, E coli O55-B5 results in increased expression of CSF2 protein] (PMID 32770857)
- tubastatin A inhibits the reaction [lipopolysaccharide, E coli O55-B5 results in increased expression of CXCL8 protein] (PMID 32770857)
- tubastatin A inhibits the reaction [lipopolysaccharide, E coli O55-B5 results in increased expression of IL17A protein] (PMID 32770857)
- tubastatin A inhibits the reaction [lipopolysaccharide, E coli O55-B5 results in increased expression of IL22 protein] (PMID 32770857)
- tubastatin A inhibits the reaction [lipopolysaccharide, E coli O55-B5 results in decreased expression of IL4 protein] (PMID 32770857)
